Category: klr
Organism: Homo sapiens
Source: CellPhoneDB, functional category of intercellular communication
Parent category: receptor

Members (9):
KLRB1, KLRC1, KLRC2, KLRC3, KLRD1, KLRF1, KLRF2, KLRG1, KLRK1